# DNA polymerase III subunit chi (holC, b4259, UniProt P28905)

Organism: Escherichia coli K-12 MG1655
EC: 2.7.7.7
Location: Cytoplasmic
General function: Involved in DNA binding
Specific function: DNA polymerase III is a complex, multichain enzyme responsible for most of the replicative synthesis in bacteria. This DNA polymerase also exhibits 3' to 5' exonuclease activity

## Reactions
dATP + DNA <=> Pyrophosphate + DNA
dGTP + DNA <=> Pyrophosphate + DNA
dCTP + DNA <=> Pyrophosphate + DNA
Deoxynucleoside triphosphate + DNA <=> Pyrophosphate
dGTP + DNA <=> Pyrophosphate
+ DNA <=> 1.0 dATP + DNA <=> Pyrophosphate

## Metabolites
dATP; dCTP; dGTP; Pyrophosphate; Thymidine 5'-triphosphate

## Gene Ontology
Function: binding; catalytic activity; DNA binding; DNA polymerase activity; DNA-directed DNA polymerase activity; nucleic acid binding; nucleotidyltransferase activity; transferase activity; transferase activity, transferring phosphorus-containing groups
Process: cellular macromolecule metabolic process; DNA metabolic process; DNA replication; macromolecule metabolic process; metabolic process

## References
PMID 9278503, PMID 7610040, PMID 8246893, PMID 16738553, PMID 1575709, PMID 2670557, PMID 8389364, PMID 8505305